carveol dehydrogenase
Rhea reaction RHEA:13629

Enzyme classification: EC 1.1.1.243, carveol dehydrogenase
Equation: (1S,5R)-carveol + NADP(+) = (R)-carvone + NADPH + H(+)
Left side:
- (1S,5R)-carveol [(−)-trans-carveol]: CHEBI:15389; formula C10H16O, charge 0; SMILES C=C(C)[C@@H]1CC=C(C)[C@@H](O)C1
- NADP(+) [NADP(3−)]: CHEBI:58349; formula C21H25N7O17P3, charge -3; SMILES NC(=O)c1ccc[n+]([C@@H]2O[C@H](COP(=O)([O-])OP(=O)([O-])OC[C@H]3O[C@@H](n4cnc5c(N)ncnc54)[C@H](OP(=O)([O-])[O-])[C@@H]3O)[C@@H](O)[C@H]2O)c1
Right side:
- (R)-carvone [(−)-carvone]: CHEBI:15400; formula C10H14O, charge 0; SMILES C=C(C)[C@@H]1CC=C(C)C(=O)C1
- NADPH [NADPH(4−)]: CHEBI:57783; formula C21H26N7O17P3, charge -4; SMILES NC(=O)C1=CN([C@@H]2O[C@H](COP(=O)([O-])OP(=O)([O-])OC[C@H]3O[C@@H](n4cnc5c(N)ncnc54)[C@H](OP(=O)([O-])[O-])[C@@H]3O)[C@@H](O)[C@H]2O)C=CC1
- H(+) [hydron]: CHEBI:15378; formula H, charge 1; SMILES [H+]
Reaction SMILES (left to right): C=C(C)[C@@H]1CC=C(C)[C@@H](O)C1.NC(=O)C1=CC=C[N+]([C@@H]2O[C@H](COP(=O)([O-])OP(=O)([O-])OC[C@H]3O[C@@H](N4C=NC5=C4N=CN=C5N)[C@H](OP(=O)([O-])[O-])[C@@H]3O)[C@@H](O)[C@H]2O)=C1>>C=C(C)[C@@H]1CC=C(C)C(=O)C1.NC(=O)C1=CN([C@@H]2O[C@H](COP(=O)([O-])OP(=O)([O-])OC[C@H]3O[C@@H](N4C=NC5=C4N=CN=C5N)[C@H](OP(=O)([O-])[O-])[C@@H]3O)[C@@H](O)[C@H]2O)C=CC1.[H+]
Status: approved, chemically balanced.
Gene Ontology function: GO:0018459 carveol dehydrogenase activity
Cross-references: MetaCyc CARVEOL-DEHYDROGENASE-RXN; KEGG R03114

Enzymes curated in Swiss-Prot (2 proteins, 2 organisms):
- Geobacillus stearothermophilus (Bacillus stearothermophilus): Limonene hydroxylase (O85057; experimental; PMID:10849845)
- Mentha piperita (Peppermint) (Mentha aquatica x Mentha spicata): (-)-isopiperitenol/(-)-carveol dehydrogenase, mitochondrial (Q5C9I9; experimental; PMID:15734920)

Literature: PMID:10832640, PMID:10849845, PMID:15734920, PMID:16666709, PMID:10473585
